Organism: Escherichia coli K-12 MG1655
EC: 2.5.1.10
Location: Cytoplasm
General function: Involved in isoprenoid biosynthetic process
Specific function: Geranyl diphosphate + isopentenyl diphosphate = diphosphate + trans,trans-farnesyl diphosphate

Reactions
Dimethylallylpyrophosphate + Isopentenyl pyrophosphate => Pyrophosphate + Geranyl-PP
Geranyl-PP + Isopentenyl pyrophosphate => Pyrophosphate + Farnesyl pyrophosphate

Pathways
Secondary metabolites: methylerythritol phosphate and polyisoprenoid biosynthesis (PW000958)

Metabolites
Dimethylallylpyrophosphate; Farnesyl pyrophosphate; Geranyl diphosphate; Geranyl-PP; Isopentenyl pyrophosphate; Pyrophosphate

Gene Ontology
Process: cellular lipid metabolic process; isoprenoid biosynthetic process; isoprenoid metabolic process; lipid metabolic process; metabolic process; primary metabolic process

References
PMID 9278503, PMID 2089044, PMID 16738553, PMID 14672944

Protein: Geranyltranstransferase (ispA, b0421, UniProt P22939); also called Farnesyl-diphosphate synthase, FPP synthase